Functional roles, each with the reactions it catalyses.

O-acetylhomoserine sulfhydrylase (EC 2.5.1.49)
  rxn00952: H2S + O-Acetyl-L-homoserine => Acetate + Homocysteine
  rxn06078: H2S2O3 + O-Acetyl-L-homoserine + trdrd <=> Acetate + H+ + Sulfite + Homocysteine + trdox
Sulfite reductase [NADPH] flavoprotein alpha-component (EC 1.8.1.2)
  rxn00623: 3 NADPH + 3 H+ + Sulfite => 3 H2O + 3 NADP + H2S
Sulfite reductase [NADPH] hemoprotein beta-component (EC 1.8.1.2)
  rxn00623: 3 NADPH + 3 H+ + Sulfite => 3 H2O + 3 NADP + H2S
Adenylylsulfate kinase (EC 2.7.1.25)
  rxn00361: ATP + APS <=> ADP + 3-phosphoadenylylsulfate + H+
Sulfate adenylyltransferase subunit 1 (EC 2.7.7.4)
  rxn00379: PPi + APS => ATP + Sulfate + H+
  rxn09240: H2O + ATP + GTP + Sulfate <=> Phosphate + PPi + GDP + APS
Sulfate adenylyltransferase subunit 2 (EC 2.7.7.4)
  rxn00379: PPi + APS => ATP + Sulfate + H+
  rxn09240: H2O + ATP + GTP + Sulfate <=> Phosphate + PPi + GDP + APS
Sulfate adenylyltransferase, dissimilatory-type (EC 2.7.7.4)
  rxn00379: PPi + APS => ATP + Sulfate + H+

These steps belong to the SEED subsystem Sulfate assimilation.
Class: Sulfur Metabolism > Inorganic sulfur assimilation